# Toll-like receptor 4 (TLR4, UniProt O00206)

Organism: Homo sapiens

## Regulation
LPS core activates (+) [Toll-like receptor 4:Lymphocyte antigen 96]
Monocyte differentiation antigen CD14 activates (+) [Toll-like receptor 4:Lymphocyte antigen 96]
[Toll-like receptor 4:Lymphocyte antigen 96] activates (+) [Toll/interleukin-1 receptor domain-containing adapter protein:Toll-interacting protein]
LPS core activates (+) Toll-like receptor 4
Toll-like receptor 4 activates (+) L-Glutamine

## Function
Cooperates with LY96 and CD14 to mediate the innate immune response to bacterial lipopolysaccharide (LPS). Acts via MYD88, TIRAP and TRAF6, leading to NF-kappa-B activation, cytokine secretion and the inflammatory response